Maleic Anhydrides
Homo sapiens, Comparative Toxicogenomics Database, MeSH D008299

Maleic Anhydrides results in increased expression of mRNA:
- AMPD3, FTH1, FTL, GCLM, HMOX1, MYC, NQO1, SEL1L3, SLC7A11, SQSTM1, TRIM16L, TXNRD1 (PMID 24211530)

Maleic Anhydrides results in increased expression of protein:
- CD86, ICAM1 (PMID 29540657)
- CXCL8, IL1B (PMID 38360295)

Maleic Anhydrides results in decreased expression of mRNA:
- SYNE2, TNNT2 (PMID 24211530)

Maleic Anhydrides results in decreased expression of protein:
- MUC1 (PMID 38360295)

Interactions in context:
- Maleic Anhydrides results in increased expression of and results in increased secretion of IL6 protein (PMID 38360295)

Effects on cell and tissue processes:
- Maleic Anhydrides results in increased monocyte activation involved in immune response, in THP-1 Cells (PMID 29540657)
- Maleic Anhydrides results in increased positive regulation of cell death, in THP-1 Cells (PMID 29540657)
- Maleic Anhydrides affects response to oxidative stress, in Bronchi, Epithelial Cells, Cell Line (PMID 24211530)
